(R)-mevalonate biosynthesis in Hevea brasiliensis (Para rubber tree) (Siphonia brasiliensis)

Class: Metabolic intermediate biosynthesis

Sub-pathway: (R)-mevalonate from acetyl-CoA
Step 3 of 3: 3-hydroxy-3-methylglutaryl-coenzyme A reductase 1, gene HMGR1, UniProt P29057, EC 1.1.1.34
  (R)-mevalonate + 2 NADP(+) + CoA = (3S)-3-hydroxy-3-methylglutaryl-CoA + 2 NADPH + 2 H(+) [RHEA:15989]
  Location: Endoplasmic reticulum membrane; Multi-pass membrane protein. Mitochondrion membrane; Multi-pass membrane protein. Plastid membrane; Multi-pass membrane protein
Step 3 of 3: 3-hydroxy-3-methylglutaryl-coenzyme A reductase 2, gene HMGR2, UniProt P29058, EC 1.1.1.34
  (R)-mevalonate + 2 NADP(+) + CoA = (3S)-3-hydroxy-3-methylglutaryl-CoA + 2 NADPH + 2 H(+) [RHEA:15989]
  Location: Endoplasmic reticulum membrane; Multi-pass membrane protein. Mitochondrion membrane; Multi-pass membrane protein. Plastid membrane; Multi-pass membrane protein
  Function: Catalyzes the synthesis of mevalonate. The specific precursor of all isoprenoid compounds present in plants.
Step 3 of 3: 3-hydroxy-3-methylglutaryl-coenzyme A reductase 3, gene HMGR3, UniProt Q00583, EC 1.1.1.34
  (R)-mevalonate + 2 NADP(+) + CoA = (3S)-3-hydroxy-3-methylglutaryl-CoA + 2 NADPH + 2 H(+) [RHEA:15989]
  Location: Endoplasmic reticulum membrane; Multi-pass membrane protein. Mitochondrion membrane; Multi-pass membrane protein. Plastid membrane; Multi-pass membrane protein
  Function: Catalyzes the synthesis of mevalonate. The specific precursor of all isoprenoid compounds present in plants.
